Golgin subfamily A member 4
KEGG ortholog K20283
Symbol: GOLGA4

Functional classification
- KEGG Orthology (KO) > Brite Hierarchies > Protein families: genetic information processing > Membrane trafficking
- Membrane trafficking > Endosome - Golgi transport > Rab GTPases and associated proteins > Rab associated proteins

Genes in model organisms
- Homo sapiens (human): GOLGA4
- Mus musculus (house mouse): Golga4
- Drosophila melanogaster (fruit fly): Golgin245
- Rattus norvegicus (rat): Golga4
- Danio rerio (zebrafish): golga4

References
- Kakinuma T et al. Interaction between p230 and MACF1 is associated with transport of a glycosyl phosphatidyl inositol-anchored protein from the Golgi to the cell periphery. Exp Cell Res 298:388-98 (2004) doi:10.1016/j.yexcr.2004.04.047
- Erlich R et al. Molecular characterization of trans-Golgi p230. A human peripheral membrane protein encoded by a gene on chromosome 6p12-22 contains extensive coiled-coil alpha-helical domains and a granin motif. J Biol Chem 271:8328-37 (1996) PMID:8626529
